4-bromo-A-23187
Homo sapiens, Comparative Toxicogenomics Database, MeSH C033170

4-bromo-A-23187 results in increased expression of mRNA:
- IVL, KRT10 (PMID 16621454)
